Transferred to 4.2.3.2
EC 4.2.99.7
Class: Lyases > Carbon-oxygen lyases > Other carbon-oxygen lyases

[Comment]
* Transferred entry: ethanolamine-phosphate phospho-lyase. Now EC 4.2.3.2, ethanolamine-phosphate phospho-lyase

[History]
* EC 4.2.99.7 created 1972, deleted 2000
